Emerging actionable targets to treat therapy-resistant colorectal cancers
Emerging actionable targets to treat therapy-resistant colorectal cancers. Emanuela Grassilli, et al. Cancer Drug Resist. 2022;5(1):36-63. PMC8992594, F4

Mechanisms of resistance to immuno-therapy. Cancer cells can express several immunosuppressive molecules that can be blocked using specific inhibitors in order to re-activate the anti-tumor immune response. Often, they are redundant so that the re-activation of one pathway may be compensated by hyperactivation of a different immunosuppressive route so that resistance to therapy is the result. Resistance to anti-PD1 blockade may be due to overproduction and release of VEGFA, as well as by overexpression of IDO1 with consequent increased levels of kynurein in the microenvironment. Specific components of the microbiota are also necessary for the successful blockade of PD-1 and CTL-A4 indicating that antibiotics may represent a resistance factor to ICIs. Finally, concurrent blockade of two or more immune checkpoints has been shown to improve the response and overcome the resistance to ICIs. Pembro: Pembrolizumab; Nivo: nivolumab; Rela: relatlimab; Ipi: ipilumab; IDO1: indoleamine 2, 3-dioxygenase 1.

Candidate Homo sapiens genes, from OCR of the figure and alias matching: VEGFA, IDO1, RELA, LAG3, CTLA4
